MNXR155422: Acetylation of cysteine-conjugate-acetaminophen in hepatocytes

Reaction: acetyl-CoA + S-(5-acetamido-2-hydroxyphenyl)cysteine = CoA + Acetaminophen-mercapturate-conjugate/N-acetyl-cysteine-acetaminophen
Mass and charge balanced.

The same reaction in each source database:
- BiGG CYSACMPAChc (Acetylation of cysteine-conjugate-acetaminophen in hepatocytes): Coenzyme A + H+ + Acetaminophen-mercapturate-conjugate/N-acetyl-cysteine-acetaminophen = Acetyl-CoA + Cysteine-conjugate-acetaminophen
- VMH CYSACMPAChc: Acetyl-CoA + cysteine-conjugate-acetaminophen => h + Coenzyme A + acetaminophen-mercapturate-conjugate/N-acetyl-cysteine-acetaminophen
